Reaction: a 1-acyl-sn-glycerol + a sterol ester = a 1,2-diacyl-sn-glycerol + a sterol
Not balanced or not checked.
Compounds:
- a 1-acyl-sn-glycerol (MNXM733606; chebi:64683), C4H7O4*, charge 0, SMILES [*]C(=O)OC[C@@H](O)CO
- a sterol ester (MNXM738601; chebi:35915), C20H30O2*2, charge 0, SMILES [*]C(=O)OC1CCC2(C)C(CCC3C4CCC([*])C4(C)CCC32)C1
- a 1,2-diacyl-sn-glycerol (MNXM738562; metacycM:DIACYLGLYCEROL), C5H6O5*2, charge 0, SMILES [*]C(=O)OC[C@H](CO)OC([*])=O
- a sterol (MNXM740643; chebi:15889), C19H31O*, charge 0, SMILES [*]C1CCC2C3CCC4CC(O)CCC4(C)C3CCC12C

The same reaction in each source database:
- MetaCyc: a sterol + a 1,2-diacyl-sn-glycerol <=> a 1-acyl-sn-glycerol + a steryl-ester

Names: diacylglycerol--sterol O-acyltransferase
EC numbers: 2.3.1.73 (diacylglycerol--sterol O-acyltransferase)
Source identifiers: MetaCyc 2.3.1.73-RXN
MetaNetX MNXR147761
